Reaction: 2 5'-deoxyadenosine + 2 CO2 + protoporphyrinogen IX + 2 L-methionine = 2 S-adenosyl-L-methionine + coproporphyrinogen III
Mass and charge balanced.

The same reaction in each source database:
- BiGG: 2 CO2 CO2 + 2 5'-Deoxyadenosine + 2 L-Methionine + Protoporphyrinogen IX = 2 S-Adenosyl-L-methionine + Coproporphyrinogen III
- KEGG: Coproporphyrinogen III + 2 S-Adenosyl-L-methionine <=> Protoporphyrinogen IX + 2 CO2 + 2 L-Methionine + 2 5'-Deoxyadenosine
- MetaCyc: 2 S-adenosyl-L-methionine + coproporphyrinogen III => protoporphyrinogen IX + 2 CO2 + 2 L-methionine + 2 5'-deoxyadenosine
- Rhea: coproporphyrinogen III + 2 S-adenosyl-L-methionine = protoporphyrinogen IX + 2 5'-deoxyadenosine + 2 L-methionine + 2 CO2
- ModelSEED: 2 S-Adenosyl-L-methionine + CoproporphyrinogenIII = 2 CO2 + 2 L-Methionine + ProtoporphyrinogenIX + 2 5'-Deoxyadenosine
- VMH: 2 S-Adenosyl-L-methionine + Coproporphyrinogen III => 2 Carbon dioxide + 2 5-Deoxyadenosine + 2 L-methionine + Protoporphyrinogen IX

Names: Oxygen Independent coproporphyrinogen-III oxidase; coproporphyrinogen-III:S-adenosyl-L-methionine oxidoreductase(decarboxylating); HemN; R06895; coproporphyrinogen III oxidase; coproporphyrinogen dehydrogenase; coproporphyrinogen-III:S-adenosyl-L-methionine; coproporphyrinogen-III:S-adenosyl-L-methionine oxidoreductase (decarboxylating); oxidoreductase(decarboxylating); oxygen-independent coproporphyrinogen-III oxidase; radical SAM enzyme; rxn380_p; rxn380_m
EC numbers: 1.3.98.3 (coproporphyrinogen dehydrogenase); 1.3.99.22 (Transferred entry: 1.3.98.3)
Source identifiers: BiGG CPPPGO2, KEGG R06895, MetaCyc HEMN-RXN, Rhea 15425, ModelSEED rxn04704, ModelSEED rxn32315, ModelSEED rxn32318, VMH CPPPGO2
MetaNetX MNXR190830
